MNXR194335: reaction in the MetaNetX namespace

Reaction: a 2'-deoxyribonucleoside 5'-phosphate + phosphate = a 2'-deoxyribonucleoside 5'-diphosphate + H2O
Not balanced or not checked.

The same reaction in each source database:
- Rhea 64920: a 2'-deoxyribonucleoside 5'-diphosphate + H2O = a 2'-deoxyribonucleoside 5'-phosphate + phosphate + H(+)
